Curated chemical-gene interactions, Comparative Toxicogenomics Database
Organism: organism not stated

The compound results in decreased activity of protein:
- NISCH (PMID 11486246)

Interactions in context:
- the compound binds to and results in decreased activity of NISCH protein (PMID 16301242)

Compound: efaroxan (MeSH C062597)
